RAD50
Organism: Homo sapiens
Identifier: Q92878
Protein name: DNA repair protein RAD50

Regulation collected from pathway and interaction resources:
1. ATM (Serine-protein kinase ATM) activates RAD50 [HPRD, NetworKIN, PhosphoSite, REACH, SIGNOR, SPIKE, Sparser, Wang, iPTMnet, phosphoELM; PMID 15302935, 17081983, 17570479, 30385821]
2. ATR (Serine/threonine-protein kinase ATR) acts on RAD50 [REACH, RLIMS-P, SPIKE, Sparser, iPTMnet; PMID 24694934, 29709199, 18077418]
3. RBL2 (Retinoblastoma-like protein 2) activates RAD50 [SIGNOR; PMID 16600870]
4. Signalling regulators without a cited paper, each inhibits RAD50: UBE2N [Wang]
5. FOXP3 (Forkhead box protein P3) regulates transcription of RAD50 [HTRIdb; PMID 20554955]
6. USF1 (Upstream stimulatory factor 1) induces transcription of RAD50 [ENCODE-proximal, ORegAnno, DoRothEA confidence D; PMID 22951020]
7. Small molecules without a cited paper, each acts on RAD50: 60838 [CancerDrugsDB]
8. Phosphorylation at Ser635 by ATM [HPRD, KEA, PhosphoSite, REACH, SIGNOR, Sparser, phosphoELM; PMID 15302935, 17081983, 17570479, 30385821]
9. Binding partners, no direction known: HNF4A [IntAct, SPIKE; PMID 17353931, 17145710]; MDC1 [HINT, SPIKE, Wang; PMID 12607005, 18583988, 17145710]; NBN [Cui2007, HINT, HPRD, IntAct, Wang; PMID 10426999, 11238951, 15758953, 17500065, 17612497, 24651726, 9705271, 19197236]; RAD50 [BioGRID, HINT, IntAct; PMID 28134932]; TERF2IP [HPRD, SPIKE; PMID 15100233, 17145710]

Intercellular roles and location: intracellular